118 reactions in ModelSEED biochemistry, ordered through shared intermediates.

1. rxn03490 | benzene-1,4-dicarboxylate, NADH:oxygen oxidoreductase (1,2-hydroxylating) | NADH + O2 + H+ + Terephthalate => NAD + Terephthalate-1,2-cis-dihydrodiol | EC 1.14.12.15
2. rxn01194 | (3S,4R)-3,4-dihydroxycyclohexa-1,5-diene-1,4-dicarboxylate:NAD+ oxidoreductase | NAD + Terephthalate-1,2-cis-dihydrodiol => NADH + CO2 + Protocatechuate | EC 1.3.1.53
3. rxn01192 | Protocatechuate:oxygen 3,4-oxidoreductase (decyclizing) | O2 + Protocatechuate => 2 H+ + 3-Carboxy-cis,cis-muconate | EC 1.13.11.3
4. rxn03676 | 4-Hydroxyphthalate carboxy-lyase | H+ + 4-Hydroxyphthalate <=> CO2 + 3-Hydroxybenzoate | EC 4.1.1.55
5. rxn01189 | 3-hydroxybenzoate,NADPH:oxygen oxidoreductase (4-hydroxylating) | NADPH + O2 + H+ + 3-Hydroxybenzoate => H2O + NADP + Protocatechuate | EC 1.14.13.23
6. rxn01193 | Protocatechuate:oxygen 4,5-oxidoreductase (decyclizing) | O2 + Protocatechuate => H+ + 4-Carboxy-2-hydroxymuconate semialdehyde | EC 1.13.11.8
7. rxn03829 | R05540 | O2 + 2 H+ + 2 2-Formyl-1-indanone => 2 CO2 + 2 Indanone
8. rxn03730 | R05430 | 2 NADH + O2 + 2 Indanone => 2 NAD + 2 H+ + 2 Dihydrocoumarin | EC 1.14.12.-
9. rxn02621 | Dihydrocoumarin lactonohydrolase | H2O + Dihydrocoumarin => H+ + Melilotate | EC 3.1.1.35
10. rxn06930 | R05537 | ATP + NAD + CoA + FAD + Melilotate => NADH + PPi + AMP + Acetyl-CoA + H+ + SALC + FADH2
11. rxn00589 | salicylate,NADH:oxygen oxidoreductase (1-hydroxylating, decarboxylating) | NADH + O2 + 2 H+ + SALC => H2O + NAD + CO2 + Catechol | EC 1.14.13.1
12. rxn03830 | R05541 | O2 + Fluorene => 3,4-Dihydroxyfluorene
13. rxn03710 | R05410 | O2 + 3,4-Dihydroxyfluorene => H+ + 2-Hydroxy-4-(1-oxo-1,3-dihydro-2H-inden-2-ylidene)-but-2-enoic acid | EC 1.13.11.-
14. rxn03831 | R05542 | O2 + Fluorene => 1,2-Dihydroxyfluorene
15. rxn03712 | R05412 | O2 + 1,2-Dihydroxyfluorene => H+ + 2-Hydroxy-4-(2-oxo-1,3-dihydro-2H-inden-1-ylidene)but-2-enoic acid | EC 1.13.11.-
16. rxn03833 | R05544 | H2O + 2-Hydroxy-4-(2-oxo-1,3-dihydro-2H-inden-1-ylidene)but-2-enoic acid => Pyruvate + H+ + 1-Formyl-2-indanone
17. rxn03827 | R05538 | Pyruvate + H+ + 2-Formyl-1-indanone => H2O + 2-Hydroxy-4-(1-oxo-1,3-dihydro-2H-inden-2-ylidene)-but-2-enoic acid
18. rxn03914 | R05642 | cis-4-(1'-Hydroxynaphth-2'-yl)-2-oxobut-3-enoate => 2-Hydroxy-2H-benzo[h]chromene-2-carboxylate | EC 5.1.2.-
19. rxn03920 | R05648 | H2O + cis-4-(1'-Hydroxynaphth-2'-yl)-2-oxobut-3-enoate <=> Pyruvate + 1-Hydroxy-2-naphthaldehyde | EC 4.1.2.-; dG'0 2.1 +/- 0.5 kcal/mol (eQuilibrator)
20. rxn03921 | R05649 | H2O + NAD + 1-Hydroxy-2-naphthaldehyde => NADH + 2 H+ + 1-Hydroxy-2-naphthoate | EC 1.2.1.-; dG'0 -8.3 +/- 0.4 kcal/mol (eQuilibrator)
21. rxn03906 | 1-hydroxy-2-naphthoate,NADH:oxygen oxidoreductase (2-hydroxylating, decarboxylating) | NADH + O2 + 2 H+ + 1-Hydroxy-2-naphthoate => H2O + NAD + CO2 + 1,2-Naphthalenediol | EC 1.14.13.1, 1.14.13.135
22. rxn03925 | phenanthrene 9,10-monooxygenase | NADH + O2 + H+ + Phenanthrene => H2O + NAD + Phenanthrene-9,10-oxide | EC 1.14.13.-
23. rxn03929 | R05658 | H2O + Phenanthrene-9,10-oxide <=> trans-9(S),10(S)-Dihydrodiolphenanthrene | EC 3.3.2.-
24. rxn07522 | R07708 | trans-9(S),10(S)-Dihydrodiolphenanthrene => H2O + 9-Phenanthrol
25. rxn03926 | phenanthrene 1,2-monooxygenase | NADH + O2 + H+ + Phenanthrene => H2O + NAD + Phenanthrene-1,2-oxide | EC 1.14.13.-
26. rxn03928 | R05656 | Phenanthrene-1,2-oxide => 1-Phenanthrol
27. rxn06948 | R05657 | 1-Phenanthrol + CH3-R <=> 1-Methoxyphenanthrene + R | EC 2.1.1.-
28. rxn03927 | R05655 | NADH + O2 + H+ + Phenanthrene => H2O + NAD + 1-Phenanthrol | EC 1.14.13.-
29. rxn06984 | R05843 | NADH + O2 + H+ + Phenanthrene => NAD + (+)-cis-3,4-Dihydrophenanthrene-3,4-diol | EC 1.13.11.-
30. rxn02899 | (+)-cis-3,4-dihydrophenanthrene-3,4-diol:NAD+ 3,4-oxidoreductase | NAD + (+)-cis-3,4-Dihydrophenanthrene-3,4-diol => NADH + H+ + Phenanthrene-3,4-diol | EC 1.3.1.49
31. rxn03922 | R05650 | O2 + Phenanthrene-3,4-diol => H+ + 2-Hydroxy-2H-benzo[h]chromene-2-carboxylate | EC 1.13.11.-
32. rxn07504 | R07690 | 1,2-Dihydrophthalic acid => 3-[6-(Carboxymethylene)cyclohexa-2,4-dien-1-ylidene]-2-oxopropanate
33. rxn07507 | R07693 | 6,7-Benzocoumarin => 4-(3-Hydroxy-2-naphthyl)-2-oxobut-3-enoic acid
34. rxn07506 | R07692 | 2 H2O + 4-(3-Hydroxy-2-naphthyl)-2-oxobut-3-enoic acid => Pyruvate + 3 H+ + 3-Hydroxy-2-naphthoate
35. rxn07505 | R07691 | O2 + 3-Hydroxy-2-naphthoate => H+ + 3-[6-(Carboxymethylene)cyclohexa-2,4-dien-1-ylidene]-2-oxopropanate | EC 1.13.11.-
36. rxn07509 | R07695 | 2,3-Dihydroxynaphthalene => SALC
37. rxn07510 | R07696 | 2,3-Dihydroxynaphthalene => 3-Hydroxy-2-naphthoate
38. rxn07517 | 1,2-dihydrophthalic acid:NAD+ oxidoreductase | NAD + 1,2-Dihydrophthalic acid => NADH + H+ + Phthalate | EC 1.3.1.19
39. rxn02593 | Phthalate,NADH:oxygen oxidoreductase (4,5-hydroxylating) | NADH + O2 + H+ + Phthalate => NAD + Phthalate-4,5-cis-dihydrodiol | EC 1.14.12.7
40. rxn03587 | cis-4,5-dihydroxycyclohexa-1(6),2-diene-1,2-dicarboxylate:NAD+ oxidoreductase | NAD + Phthalate-4,5-cis-dihydrodiol <=> NADH + H+ + 4,5-Dihydroxyphthalate | EC 1.3.1.64
41. rxn01196 | 4,5-Dihydroxyphthalate carboxy-lyase (3,4-dihydroxybenzoate-forming) | H+ + 4,5-Dihydroxyphthalate <=> CO2 + Protocatechuate | EC 4.1.1.55
42. rxn01195 | 3,4-Dihydroxyphthalate carboxy-lyase (3,4-dihydroxybenzoate-forming) | H+ + 3,4-Dihydroxyphthalate <=> CO2 + Protocatechuate | EC 4.1.1.69
43. rxn07518 | anthracene,NADH:oxygen oxidoreductase (1,2-hydroxylating) | NADH + O2 + H+ + Anthracene => NAD + cis-1,2-Anthracenediol | EC 1.14.12.12
44. rxn07519 | anthracene cis-1,2-dihydrodiol:NAD+ 1,2-oxidoreductase | NAD + cis-1,2-Anthracenediol => NADH + H+ + 1,2-Anthracenediol | EC 1.3.1.29
45. rxn07508 | R07694 | 1,2-Anthracenediol <=> 1-Methoxy-2-hydroxyanthracene
46. rxn11654 | fluorene,NADH:oxygen oxidoreductase | NADH + O2 + H+ + Fluorene => H2O + NAD + 9-Fluorenol | EC 1.14.-.-, 1.14.12.-, 1.14.12.12
47. rxn03651 | R05349 | NAD + 9-Fluorenol <=> NADH + H+ + 9-Fluorenone | EC 1.1.1.256; dG'0 2.2 +/- 0.4 kcal/mol (eQuilibrator)
48. rxn03735 | R05435 | 2 NADH + O2 + 9-Fluorenone => 2 NAD + 3,4-Dihydroxy-3,4-dihydro-9-fluorenone | EC 1.14.12.-
49. rxn03832 | R05543 | 3,4-Dihydroxy-3,4-dihydro-9-fluorenone => H2O + 4-Hydroxy-9-fluorenone
50. rxn11655 | R05423 | NADH + O2 + H+ + Fluorene => NAD + (+)-(1R,2S)-cis-3,4-Dihydroxy-3,4-dihyd | EC 1.14.12.12
51. rxn07611 | R07804 | (+)-(1R,2S)-cis-3,4-Dihydroxy-3,4-dihyd => 2 H+ + 3,4-Dihydroxyfluorene | EC 1.3.1.-
52. rxn16021 | R09159 | NADH + O2 + H+ + Benzpyrene => NAD + Benzo[a]pyrene-cis-9,10-dihydrodiol | EC 1.14.12.12
53. rxn16045 | R09183 | NAD + Benzo[a]pyrene-cis-9,10-dihydrodiol => NADH + H+ + 9,10-Dihydroxybenzo[a]pyrene | EC 1.3.1.29
54. rxn16046 | 9,10-dihydroxybenzo[a]pyrene:oxygen 10,10a-oxidoreductase (decyclizing) | O2 + 9,10-Dihydroxybenzo[a]pyrene => H+ + cis-4-(8-Hydroxypyren-7-yl)-2-oxobut-3-enoate | EC 1.13.11.-
55. rxn16047 | R09185 | cis-4-(8-Hydroxypyren-7-yl)-2-oxobut-3-enoate <=> Formate + 10-Oxabenzo[def]chrysen-9-one | EC 4.1.3.-
56. rxn16022 | R09160 | NADH + O2 + H+ + Benzpyrene => NAD + Benzo[a]pyrene-cis-7,8-dihydrodiol | EC 1.14.12.-
57. rxn16044 | R09182 | O2 + Benzo[a]pyrene-cis-7,8-dihydrodiol => 3 H+ + cis-4-(7-Hydroxtpyren-8-yl)-2-oxobut-3-enoate
58. rxn16064 | R09202 | cis-4-(7-Hydroxtpyren-8-yl)-2-oxobut-3-enoate <=> 7,8-Dihydropyrene-8-carboxylate
59. rxn16023 | R09161 | O2 + 2 H+ + Pyrene => cis-4,5-Dihydroxy-4,5-dihydropyrene | EC 1.14.-.-
60. rxn16024 | cis-4,5-Dihydroxy-4,5-dihydropyrene:NAD+ 4,5-oxidoreductase | NAD + cis-4,5-Dihydroxy-4,5-dihydropyrene => NADH + H+ + 4,5-Dihydroxypyrene | EC 1.3.1.29
61. rxn16025 | R09163 | O2 + 4,5-Dihydroxypyrene => 2 H+ + Phenanthrene-4,5-dicarboxylate | EC 1.13.11.-
62. rxn16026 | R09164 | H+ + Phenanthrene-4,5-dicarboxylate <=> CO2 + Phenanthrene-4-carboxylate | EC 4.1.1.-
63. rxn16027 | R09165 | NADH + O2 + H+ + Phenanthrene-4-carboxylate => NAD + cis-3,4-Phenanthrenedihydrodiol-4-carboxylate | EC 1.14.12.-
64. rxn16028 | R09166 | cis-3,4-Phenanthrenedihydrodiol-4-carboxylate => CO2 + H+ + Phenanthrene-3,4-diol | EC 1.3.-.-
65. rxn16029 | R09167 | O2 + 2 H+ + Pyrene => H2O + Pyrene-4,5-oxide | EC 1.14.-.-
66. rxn16030 | R09168 | trans-4,5-Dihydroxy-4,5-dihydropyrene => H2O + Pyrene-4,5-oxide | EC 3.3.2.-
67. rxn16031 | R09169 | O2 + 2 H+ + Pyrene => H2O + Pyrene-1,2-oxide | EC 1.14.-.-
68. rxn16032 | R09170 | Pyrene-1,2-oxide <=> 1-Hydroxypyrene
69. rxn16033 | R09171 | O2 + 2 H+ + 1-Hydroxypyrene => H2O + 1-Hydroxypyrene-6,7-oxide | EC 1.14.-.-
70. rxn16034 | R09172 | 1-Hydroxypyrene-6,7-oxide <=> 1,6-Dihydroxypyrene
71. rxn16035 | R09173 | 2 H+ + Pyrene-1,6-dione => 1,6-Dihydroxypyrene
72. rxn16038 | R09176 | 2 H+ + Pyrene-1,8-dione => 1,8-Dihydroxypyrene
73. rxn16066 | R09204 | NADH + O2 + H+ + Benzpyrene => NAD + Benzo[a]pyrene-cis-4,5-dihydrodiol | EC 1.14.12.-
74. rxn16067 | R09205 | Benzo[a]pyrene-cis-4,5-dihydrodiol => 2 H+ + 4,5-Dihydroxybenzo[a]pyrene | EC 1.3.-.-
75. rxn16068 | R09206 | O2 + 4,5-Dihydroxybenzo[a]pyrene => 2 H+ + 4,5-Chrysenedicarboxylate | EC 1.13.11.-
76. rxn16069 | R09207 | H+ + 4,5-Chrysenedicarboxylate <=> CO2 + 4-Chrysenecarboxylate | EC 4.1.1.-
77. rxn16071 | R09209 | NADH + O2 + H+ + Benzpyrene => NAD + Benzo[a]pyrene-cis-11,12-dihydrodiol | EC 1.14.12.-
78. rxn16078 | R09216 | Benzo[a]pyrene-cis-11,12-dihydrodiol => 2 H+ + 11,12-Dihydroxybenzo[a]pyrene | EC 1.3.-.-
79. rxn16072 | R09210 | O2 + Benzpyrene <=> Benzo[a]pyrene-11,12-epoxide | EC 1.14.-.-
80. rxn16073 | R09211 | Benzo[a]pyrene-trans-11,12-dihydrodiol => H2O + Benzo[a]pyrene-11,12-epoxide | EC 3.3.2.-
81. rxn16074 | R09212 | Benzo[a]pyrene-trans-11,12-dihydrodiol => 2 H+ + 11,12-Dihydroxybenzo[a]pyrene | EC 1.3.-.-
82. rxn03652 | R05350 | NADP + 9-Fluorenol <=> NADPH + H+ + 9-Fluorenone | EC 1.1.1.256; dG'0 2.2 +/- 0.4 kcal/mol (eQuilibrator)
83. rxn03736 | R05436 | 2 NADPH + O2 + 9-Fluorenone => 2 NADP + 3,4-Dihydroxy-3,4-dihydro-9-fluorenone | EC 1.14.12.-
84. rxn03731 | R05431 | 2 NADH + O2 + 2 Indanone => 2 NAD + 2 H+ + 2 3-Hydroxy-1-indanone | EC 1.14.12.-
85. rxn03732 | R05432 | 2 NADPH + O2 + 2 Indanone => 2 NADP + 2 H+ + 2 Dihydrocoumarin | EC 1.14.12.-
86. rxn03733 | R05433 | 2 NADPH + O2 + 2 Indanone => 2 NADP + 2 H+ + 2 3-Hydroxy-1-indanone | EC 1.14.12.-
87. rxn03737 | R05437 | 2 NADH + O2 + 2 2-Indanone => 2 NAD + 2 H+ + 2 3-Isochromanone | EC 1.14.12.-
88. rxn07610 | R07803 | 3-Isochromanone => Catechol
89. rxn03738 | R05438 | 2 NADPH + O2 + 2 2-Indanone => 2 NADP + 2 H+ + 2 3-Isochromanone | EC 1.14.12.-
90. rxn03915 | 2-formylbenzoate:NAD+ oxidoreductase | H2O + NAD + o-Formylbenzoic acid => NADH + 2 H+ + Phthalate | EC 1.2.1.78; dG'0 -8.9 +/- 0.4 kcal/mol (eQuilibrator)
91. rxn16089 | R09227 | NADH + O2 + H+ + Phthalate => NAD + Phthalate 3,4-cis-dihydrodiol | EC 1.14.12.-
92. rxn16090 | R09228 | NAD + Phthalate 3,4-cis-dihydrodiol <=> NADH + H+ + 3,4-Dihydroxyphthalate | EC 1.3.1.-
93. rxn07472 | 1-hydroxy-2-naphthoate:oxygen 1,2-oxidoreductase (decyclizing) | O2 + 1-Hydroxy-2-naphthoate => H+ + cis-2'-Carboxybenzalpyruvate | EC 1.13.11.38
94. rxn07527 | (3Z)-4-(2-carboxyphenyl)-2-oxobut-3-enoate 2-formylbenzoate-lyase (pyruvate-forming) | H2O + cis-2'-Carboxybenzalpyruvate <=> Pyruvate + o-Formylbenzoic acid | EC 4.1.2.34; dG'0 2.5 +/- 0.5 kcal/mol (eQuilibrator)
95. rxn07502 | R07688 | Anthracene-9,10-dihydrodiol => 2 H+ + 9,10-Anthracenediol | EC 1.1.-.-
96. rxn07503 | R07689 | 9,10-Anthracenediol <=> 2 H+ + 9,10-Anthraquinone
97. rxn07515 | R07701 | O2 + 1,2-Anthracenediol => H+ + 4-(3-Hydroxy-2-naphthyl)-2-oxobut-3-enoic acid | EC 1.13.11.-
98. rxn07516 | R07702 | O2 + 1,2-Anthracenediol => 2 H+ + 3-(2-Carboxyvinyl)naphthalene-2-carboxylic acid | EC 1.13.11.-
99. rxn07521 | R07707 | Phenanthrene-9,10-oxide => 9-Phenanthrol
100. rxn07606 | R07799 | O2 + 2 H+ + 9-Fluorenone => 1-Hydro-1,1a-dihydroxy-9-fluorenone | EC 1.14.12.-
101. rxn07607 | R07800 | H2O + 1-Hydro-1,1a-dihydroxy-9-fluorenone => 3 H+ + 2,3-Dihydroxy-2'-carboxybiphenyl | EC 1.3.-.-
102. rxn07608 | R07801 | O2 + 2,3-Dihydroxy-2'-carboxybiphenyl => H+ + 2-Hydroxy-6-oxo-6-(2-carboxyphenyl)-hexa-2,4-dienoate | EC 1.13.-.-
103. rxn07609 | R07802 | H2O + 2-Hydroxy-6-oxo-6-(2-carboxyphenyl)-hexa-2,4-dienoate => H+ + Oxopent-4-enoate + Phthalate | EC 3.7.1.-; dG'0 -12.3 +/- 0.6 kcal/mol (eQuilibrator)
104. rxn11658 | R05545 | H2O + 1-Formyl-2-indanone <=> CO2 + 2 H+ + 2-Indanone + 2 e-
105. rxn11686 | R07687 | O2 + 2 H+ + Anthracene + 2 e- <=> Anthracene-9,10-dihydrodiol | EC 1.14.-.-
106. rxn16036 | R09174 | O2 + 2 H+ + 1-Hydroxypyrene => H2O + 1-Hydroxypyrene-7,8-oxide | EC 1.14.-.-
107. rxn16037 | R09175 | 1-Hydroxypyrene-7,8-oxide <=> 1,8-Dihydroxypyrene
108. rxn16039 | R09177 | S-Adenosyl-L-methionine + 1-Hydroxypyrene <=> S-Adenosyl-homocysteine + H+ + 1-Methoxypyrene | EC 2.1.1.-
109. rxn16040 | R09178 | O2 + 2 H+ + 1-Methoxypyrene => H2O + 1-Methoxypyrene-6,7-oxide | EC 1.14.-.-
110. rxn16041 | R09179 | 1-Methoxypyrene-6,7-oxide <=> 1-Hydroxy-6-methoxypyrene
111. rxn16042 | R09180 | CH3-R + 1-Hydroxy-6-methoxypyrene <=> R + 1,6-Dimethoxypyrene | EC 2.1.1.-
112. rxn16043 | R09181 | 1-Hydroxypyrene => 1-Pyrenylsulfate | EC 2.8.2.-
113. rxn16065 | R09203 | cis-4-(8-Hydroxypyren-7-yl)-2-oxobut-3-enoate <=> 7,8-Dihydropyrene-7-carboxylate
114. rxn16070 | R09208 | H+ + 4,5-Chrysenedicarboxylate <=> CO2 + 5-Chrysenecarboxylate | EC 4.1.1.-
115. rxn16080 | R09218 | Pyrene-4,5-dione => Phenanthrene-4,5-dicarboxylate | EC 1.6.-.-
116. rxn16081 | R09219 | NADH + H+ + Pyrene-4,5-dione <=> NAD + 4,5-Dihydroxypyrene | EC 1.6.5.-; dG'0 3.3 +/- 0.2 kcal/mol (eQuilibrator)
117. rxn16101 | R09239 | 4,5-Dihydroxypyrene => 2 H+ + Pyrene-4,5-dione | dG'0 -16.8 +/- 0.4 kcal/mol (eQuilibrator)
118. rxn39863 | unnamed reaction | NADH + O2 + H+ + 9-Fluorenone => NAD + 1-Hydro-1,1a-dihydroxy-9-fluorenone

Name of this KEGG pathway: Polycyclic aromatic hydrocarbon degradation